Data on one enzyme class from the literature (BRENDA) (part 4 of 21)
Reaction: Release of an N-terminal amino acid, Xaa-/-Yaa- from a peptide, amide or arylamide. Xaa is preferably Ala, but may be most amino acids including Pro (slow action). When a terminal hydrophobic residue is followed by a prolyl residue, the two may be released as an intact Xaa-Pro dipeptide

Substrates and products (continued):
- L-Ala-2-naphthylamide + H2O -> L-Ala + 2-naphthylamine; Novosphingobium capsulatum, Gallus gallus, Homo sapiens, Rattus norvegicus, Sus scrofa, Oryctolagus cuniculus, Oncorhynchus mykiss, Sparus aurata [Byun 2001, Sihn 2006, Turner 2004, Gabrilovac 2004, Agirregoitia 2005, Gasparello-Clemente 2003, Holdt 2008]
- L-Ala-2-naphthylamide + H2O -> L-Ala + 2-naphthylamine (best substrate); Citrullus lanatus subsp. vulgaris, Cucumis sativus, Gallus gallus [Barth 2005, Yamauchi 2001, Jamadar 2003]
- L-Ala-2-naphthylamide + H2O -> L-Ala + 2-naphthylamine (preferred substrate); Bos taurus, Saccharomyces cerevisiae [Migita 2006, Caprioglio 2004]
- L-Ala-4-nitroanilide + H2O -> L-Ala + 4-nitroaniline; Streptococcus salivarius, Homo sapiens, Cucumis sativus, Mizuhopecten yessoensis, Rattus norvegicus, Sus scrofa, Oryctolagus cuniculus, Bombyx mori, Streptomyces lividans, Cavia porcellus, Escherichia coli, Mus musculus, Aedes aegypti [Midwinter R.G.; Pritchard 1994, Taracha 2004, Lendeckel 2004, Thielitz 2004, Yamauchi 2001, Umetsu 2003, Turner 2004, Adang 2004, Butler 2004, Chang 2005, Kehlen 2004, Alfalah 2006, Cowburn 2006, Mina-Osorio 2006a, Krstanovic 2006, Golich 2006, Kasman 2005, Tsukamoto 2008, Gera 2006, Wulfaenger 2008, Chen 2009]
- L-Ala-4-nitroanilide + H2O -> L-Ala + 4-nitroaniline (best substrate); Novosphingobium capsulatum, Citrullus lanatus subsp. vulgaris [Byun 2001, Barth 2005]
- L-Ala-4-nitroanilide + H2O -> L-Ala + 4-nitroaniline (hydrolytic activity on 4-nitroanilides in decreasing order: L-Ala, L-Lys, L-Leu, L-Met, L-Gly); Brucella melitensis, Brucella melitensis 16M [Contreras-Rodriguez 2006]
- L-Ala-4-nitroanilide + H2O -> L-Ala + 4-nitroaniline (preferred substrate); Bombyx mori, Caenorhabditis elegans, Heterodera glycines [Shitomi 2006, Masler 2004]
- L-Ala-7-amido-4-carbamoylmethylcoumarin + H2O -> L-Ala + 7-amino-4-carbamoylmethylcoumarin; Neisseria meningitidis, Rattus norvegicus, Rattus norvegicus Wistar [Weglarz-Tomczak 2013, Shibata 2016]
- L-Ala-7-amido-4-methylcoumarin + H2O -> L-Ala + 7-amino-4-methylcoumarin; Homo sapiens, Sus scrofa, Mus musculus, Mizuhopecten yessoensis, Rattus norvegicus, Oryctolagus cuniculus, Eimeria tenella, Trypanosoma congolense [Saitoh 2006, Fontijn 2006, Shim 2004, Aozuka 2004, Umetsu 2003, Turner 2004, Fetterer 2005, Morikawa 2009, Morikawa 2008a, Grzywa 2010a, Pillay 2013]
- L-Ala-D-iso-Gln-meso-DAP(omegaNH2)-D-Ala-D-Ala + H2O -> L-Ala + D-iso-Gln-meso-DAP(omegaNH2)-D-Ala-D-Ala (product: product identification and stereochemic determination); Cavia porcellus [Krstanovic 2006]
- L-Ala-L-Ala-L-Phe-7-amido-4-methylcoumarin + H2O -> 7-amino-4-methylcoumarin + L-Ala-L-Ala-L-Phe (assay at pH 8.0, 37°C); Escherichia coli [Bhosale 2010]
- L-Ala-L-Phe + H2O -> L-Ala + L-Phe; Escherichia coli [Addlagatta 2008]
- L-Ala-p-nitroanilide + H2O -> L-Ala + p-nitroaniline; Sus scrofa, Homo sapiens, Anopheles gambiae, Anopheles gambiae CDC G3, Rattus norvegicus, Felis catus [Li 2008, Shim 2008, Zhang 2008a, Shang 2009, Mawrin 2009, Timofeeva 2008, Morikawa 2008b, Holdt 2008, Kawai 2009, Stankovic 2008, Zhang 2008b, Gabrilovac 2008, Cai 2008, Takano 2008, Kuehlmann 2009, Teranishi 2008, Mina-Osorio 2008]
- L-alanine 4-methylcoumaryl-7-amide + H2O -> L-alanine + 7-amino-4-methylcoumarin (Ala-MCA); Rattus norvegicus [Shibata 2016]
- L-alanine beta-naphthylamide + H2O -> L-alanine + beta-naphthylamine; Homo sapiens [Bizon 2017]
- L-alaninyl 4-methoxy-2-naphthylamide + H2O -> L-alanine + 4-methoxy-2-naphthylamine; Cavia porcellus, Homo sapiens, Rattus norvegicus, Oryctolagus cuniculus, Ovis aries [Acartuerk 2001]
- L-alanyl-2-naphthylamide + H2O -> L-alanine + 2-naphthylamine; Rattus norvegicus, Rattus norvegicus Wistar [Quesada 2017]
- L-alanyl-L-alanyl-L-7-amido-4-carbamoylmethylcoumarin + H2O -> L-alanyl-L-alanine + 7-amino-4-carbamoylmethylcoumarin (substrate for use with tripeptidyl peptidases); Rattus norvegicus [Shibata 2016]
- L-alanyl-L-alanyl-L-phenylalanine 4-methylcoumaryl-7-amide + H2O -> L-alanyl-L-alanyl-L-phenylalanine + 7-amino-4-methylcoumarin (Ala-Ala-Phe-MCA or AAF-MCA); Rattus norvegicus [Shibata 2016]
- L-allyl-Gly-7-amido-4-carbamoylmethylcoumarin + H2O -> L-allyl-Gly + 7-amino-4-carbamoylmethylcoumarin; Neisseria meningitidis [Weglarz-Tomczak 2013]
- L-alpha-aminobutyryl-Gly + H2O -> L-alpha-aminobutyrate + Gly; Rattus norvegicus [Kozak 1982]
- L-Arg(NO2)-7-amido-4-carbamoylmethylcoumarin + H2O -> L-Arg(NO2) + 7-amino-4-carbamoylmethylcoumarin; Neisseria meningitidis [Weglarz-Tomczak 2013]
- L-Arg-2-naphthylamide + H2O -> L-Arg + 2-naphthylamine; Homo sapiens, Rattus norvegicus, Citrullus lanatus subsp. vulgaris, Cucumis sativus, Saccharomyces cerevisiae, Streptomyces lividans, Gallus gallus [Lalu 1986, Gros 1985, McClellan 1980, Barth 2005, Yamauchi 2001, Caprioglio 2004, Butler 2004, Jamadar 2003]
- L-Arg-2-naphthylamide + H2O -> L-Arg + 2-naphthylamine (16.9% of the activity with L-Ala-2-naphthylamide); Bos taurus [Migita 2006]
- L-Arg-4-nitroanilide + H2O -> L-Arg + 4-nitroaniline; Streptococcus salivarius, Citrullus lanatus subsp. vulgaris, Bombyx mori, Streptomyces lividans, Escherichia coli [Midwinter R.G.; Pritchard 1994, Barth 2005, Adang 2004, Butler 2004, Golich 2006]
- L-Arg-4-nitroanilide + H2O -> L-Arg + 4-nitroaniline (40% of the activity with L-Lys-4-nitroanilide); Streptomyces sp., Streptomyces sp. TH-4 [Hatanaka 2007]
- L-Arg-4-nitroanilide + H2O -> L-Arg + 4-nitroaniline (low activity); Bombyx mori [Shitomi 2006]
- L-Arg-7-amido-4-carbamoylmethylcoumarin + H2O -> L-Arg + 7-amino-4-carbamoylmethylcoumarin; Neisseria meningitidis [Weglarz-Tomczak 2013]
- L-Arg-L-Phe + H2O -> L-Arg + L-Phe; Escherichia coli [Addlagatta 2008]
- L-arginine 4-methylcoumaryl-7-amide + H2O -> L-arginine + 7-amino-4-methylcoumarin (Arg-MCA); Rattus norvegicus [Shibata 2016]
- L-Asn-2-naphthylamide + H2O -> L-Asn + 2-naphthylamine; Homo sapiens [McClellan 1980]
- L-Asp(Bzl)-7-amido-4-carbamoylmethylcoumarin + H2O -> L-Asp(Bzl) + 7-amino-4-carbamoylmethylcoumarin; Neisseria meningitidis [Weglarz-Tomczak 2013]
- L-Asp-4-nitroanilide + H2O -> L-Asp + 4-nitroaniline (14% of the activity with L-Ala-4-nitroanilide); Novosphingobium capsulatum [Byun 2001]
- L-Asp-7-amido-4-methylcoumarin + H2O -> 7-amino-4-methylcoumarin + L-Asp (assay at pH 8.0, 37°C); Escherichia coli [Bhosale 2010]
- L-Cha-7-amido-4-carbamoylmethylcoumarin + H2O -> L-Cha + 7-amino-4-carbamoylmethylcoumarin; Neisseria meningitidis [Weglarz-Tomczak 2013]
- L-Cys-Gly + H2O -> L-Cys + Gly; Homo sapiens [Uehara 2009]
- L-cystinyl-bis-Gly + H2O -> 2 Gly + L-cysteine; Rattus norvegicus [Kozak 1982]
- L-Gln-2-naphthylamide + H2O -> L-Gln + 2-naphthylamine; Homo sapiens [Lalu 1986]
- L-Gln-7-amido-4-carbamoylmethylcoumarin + H2O -> L-Gln + 7-amino-4-carbamoylmethylcoumarin; Neisseria meningitidis [Weglarz-Tomczak 2013]
- L-Gln-7-amido-4-methylcoumarin + H2O -> 7-amino-4-methylcoumarin + L-Gln (assay at pH 8.0, 37°C); Escherichia coli [Bhosale 2010]
- L-Glu(Bzl)-7-amido-4-carbamoylmethylcoumarin + H2O -> L-Glu(Bzl) + 7-amino-4-carbamoylmethylcoumarin; Neisseria meningitidis [Weglarz-Tomczak 2013]
- L-Glu-2-naphthylamide + H2O -> L-Glu + 2-naphthylamine; Homo sapiens [McClellan 1980]
- L-Glu-4-nitroanilide + H2O -> L-Glu + 4-nitroaniline (12% of the activity with L-Ala-4-nitroanilide); Novosphingobium capsulatum [Byun 2001]
- L-hArg-7-amido-4-carbamoylmethylcoumarin + H2O -> L-hArg + 7-amino-4-carbamoylmethylcoumarin; Neisseria meningitidis [Weglarz-Tomczak 2013]
- L-hCha-7-amido-4-carbamoylmethylcoumarin + H2O -> L-hCha + 7-amino-4-carbamoylmethylcoumarin; Neisseria meningitidis [Weglarz-Tomczak 2013]
- L-His-2-naphthylamide + H2O -> L-His + 2-naphthylamine; Homo sapiens [McClellan 1980]
- L-hLeu-7-amido-4-carbamoylmethylcoumarin + H2O -> L-hLeu + 7-amino-4-carbamoylmethylcoumarin; Neisseria meningitidis [Weglarz-Tomczak 2013]
- L-hPhe-7-amido-4-carbamoylmethylcoumarin + H2O -> L-hPhe + 7-amino-4-carbamoylmethylcoumarin; Neisseria meningitidis [Weglarz-Tomczak 2013]
- L-hSer(Bzl)-7-amido-4-carbamoylmethylcoumarin + H2O -> L-hSer(Bzl) + 7-amino-4-carbamoylmethylcoumarin; Neisseria meningitidis [Weglarz-Tomczak 2013]
- L-hSer-7-amido-4-carbamoylmethylcoumarin + H2O -> L-hSer + 7-amino-4-carbamoylmethylcoumarin; Neisseria meningitidis [Weglarz-Tomczak 2013]
- L-hTyr-7-amido-4-carbamoylmethylcoumarin + H2O -> L-hTyr + 7-amino-4-carbamoylmethylcoumarin; Neisseria meningitidis [Weglarz-Tomczak 2013]
- L-Igl-7-amido-4-carbamoylmethylcoumarin + H2O -> L-Igl + 7-amino-4-carbamoylmethylcoumarin; Neisseria meningitidis [Weglarz-Tomczak 2013]
- L-Ile-2-naphthylamide + H2O -> L-Ile + 2-naphthylamine; Homo sapiens [McClellan 1980]
- L-Leu-2-naphthylamide + H2O -> L-Leu + 2-naphthylamine; Streptomyces lividans, Gallus gallus [Butler 2004, Jamadar 2003]
- L-Leu-2-naphthylamide + H2O -> L-Leu + 2-naphthylamine (16.0% of the activity with L-Ala-2-naphthylamide); Bos taurus [Migita 2006]
- L-Leu-4-nitroanilide + H2O -> L-Leu + 4-nitroanilide; Homo sapiens, Sus scrofa [Vanderheyden 2006]
- L-Leu-4-nitroanilide + H2O -> L-Leu + 4-nitroaniline; Streptococcus salivarius, Sus scrofa, Mizuhopecten yessoensis, Bombyx mori, Homo sapiens, Escherichia coli, Spodoptera litura, Aedes aegypti [Midwinter R.G.; Pritchard 1994, Grembecka 2003, Umetsu 2003, Adang 2004, Shitomi 2006, Kunii 2005, Golich 2006, Li 2007, Budatha 2007, Demaegdt 2006, Kaur 2007, Yang 2009, Liu 2009a, Inagaki 2010, Cui 2010, Li 2010, Chen 2009, Nam 2010]
- L-Leu-4-nitroanilide + H2O -> L-Leu + 4-nitroaniline (27% of the activity with L-Ala-4-nitroanilide); Novosphingobium capsulatum [Byun 2001]
- L-Leu-4-nitroanilide + H2O -> L-Leu + 4-nitroaniline (9.5% of the activity with L-Lys-4-nitroanilide); Streptomyces sp., Streptomyces sp. TH-4 [Hatanaka 2007]
- L-Leu-4-nitroanilide + H2O -> L-Leu + 4-nitroaniline (best substrate); Streptomyces lividans [Butler 2004]
- L-Leu-4-nitroanilide + H2O -> L-Leu + 4-nitroaniline (hydrolytic activity on 4-nitroanilides in decreasing order: L-Ala, L-Lys, L-Leu, L-Met, L-Gly); Brucella melitensis, Brucella melitensis 16M [Contreras-Rodriguez 2006]
- L-Leu-4-nitroanilide + H2O -> L-Leu + 4-nitroaniline (synthetic substrate); Sus scrofa [Bernkop-Schnurch 2001]
- L-Leu-4-nitroanilide + H2O -> L-Leu + 4-nitroaniline (very low activity); Cucumis sativus [Yamauchi 2001]
- L-Leu-7-amido-4-carbamoylmethylcoumarin + H2O -> L-Leu + 7-amino-4-carbamoylmethylcoumarin; Neisseria meningitidis [Weglarz-Tomczak 2013]
- L-Leu-7-amido-4-carbamoylmethylcoumarin + H2O -> L-Leu + 7-amino-4-carbamoylmethylcoumarin (70% of the activity with L-Ala-7-amido-4-carbamoylmethylcoumarin); Rattus norvegicus, Rattus norvegicus Wistar [Shibata 2016]
- L-Leu-7-amido-4-methylcoumarin + H2O -> 7-amino-4-methylcoumarin + L-Leu (assay at pH 8.0, 37°C); Escherichia coli [Bhosale 2010]
- L-Leu-7-amido-4-methylcoumarin + H2O -> L-Leu + 7-amino-4-methylcoumarin; Mizuhopecten yessoensis, Sus scrofa, Homo sapiens, Trypanosoma congolense [Umetsu 2003, Grzywa 2008, Grzywa 2010b, Hausheer 2011, Pillay 2013]
- L-Leu-L-Arg + H2O -> L-Leu + L-Arg (50fold as active as L-Lys-L-Lys); Streptomyces sp., Streptomyces sp. TH-4 [Hatanaka 2007]
- L-Leu-L-Met + H2O -> L-Leu + L-Met (49.4fold as active as L-Lys-L-Lys); Streptomyces sp., Streptomyces sp. TH-4 [Hatanaka 2007]
- L-Leu-p-nitroanilide + H2O -> L-Leu + p-nitroaniline; Sus scrofa, Lymantria dispar, Homo sapiens [Wang 2008, Tu 2008, Shang 2008b, Li 2009a, Li 2009b, Valaitis 2008, Lukaszuk 2008, Li 2009c]
- L-leucine 4-methylcoumaryl-7-amide + H2O -> L-leucine + 7-amino-4-methylcoumarin (Leu-MCA); Rattus norvegicus [Shibata 2016]
- L-leucine-p-nitroanilide + H2O -> L-Leu + p-nitroaniline; Sus scrofa [Albrecht 2006]
- L-Lys-2-naphthylamide + H2O -> L-Lys + 2-naphthylamine; Homo sapiens, Cucumis sativus [Lalu 1986, McClellan 1980, Yamauchi 2001]
- L-Lys-2-naphthylamide + H2O -> L-Lys + 2-naphthylamine (6.7% of the activity with L-Ala-2-naphthylamide); Bos taurus [Migita 2006]
- L-Lys-4-nitroanilide + H2O -> L-Lys + 4-nitroaniline; Streptococcus salivarius, Bombyx mori, Streptomyces lividans, Streptomyces sp. [Midwinter R.G.; Pritchard 1994, Adang 2004, Butler 2004, Shitomi 2006, Hatanaka 2007]
- L-Lys-4-nitroanilide + H2O -> L-Lys + 4-nitroaniline (3% of the activity with L-Ala-4-nitroanilide); Novosphingobium capsulatum [Byun 2001]
- L-Lys-4-nitroanilide + H2O -> L-Lys + 4-nitroaniline (hydrolytic activity on 4-nitroanilides in decreasing order: L-Ala, L-Lys, L-Leu, L-Met, L-Gly); Brucella melitensis, Brucella melitensis 16M [Contreras-Rodriguez 2006]
- L-Lys-4-nitroanilide -> 4-nitroaniline + L-Lys (assay at pH 8.0, 37°C); Escherichia coli [Bhosale 2010]
- L-Lys-7-amido-4-carbamoylmethylcoumarin + H2O -> L-Lys + 7-amino-4-carbamoylmethylcoumarin; Neisseria meningitidis [Weglarz-Tomczak 2013]
- L-Lys-L-Arg + H2O -> L-Lys + L-Arg (25.5fold as active as L-Lys-L-Lys); Streptomyces sp. [Hatanaka 2007]
- L-Lys-L-Lys + H2O -> L-Lys; Streptomyces sp. [Hatanaka 2007]
- L-Lys-L-Lys-[Hyp3, CpG5, D-Tic7, CpG8]des-Arg9-bradykinin + H2O -> ? (i.e.B-9958); Homo sapiens, Oryctolagus cuniculus [Gera 2006]
- L-Lys-L-Phe + H2O -> L-Lys + L-Phe; Escherichia coli [Addlagatta 2008]
- L-lysine 4-methylcoumaryl-7-amide + H2O -> L-lysine + 7-amino-4-methylcoumarin (Lys-MCA, low activity); Rattus norvegicus [Shibata 2016]
- L-Met-2-naphthylamide + H2O -> L-Met + 2-naphthylamine; Homo sapiens [Lalu 1986, McClellan 1980]
- L-Met-2-naphthylamide + H2O -> L-Met + 2-naphthylamine (8.9% of the activity with L-Ala-2-naphthylamide); Bos taurus [Migita 2006]
- L-Met-4-nitroanilide + H2O -> L-Met + 4-nitroaniline; Cucumis sativus, Mizuhopecten yessoensis, Streptomyces lividans, Bombyx mori [Yamauchi 2001, Umetsu 2003, Butler 2004, Shitomi 2006]
- L-Met-4-nitroanilide + H2O -> L-Met + 4-nitroaniline (24% of the activity with L-Ala-4-nitroanilide); Novosphingobium capsulatum [Byun 2001]
- L-Met-4-nitroanilide + H2O -> L-Met + 4-nitroaniline (5.7% of the activity with L-Lys-4-nitroanilide); Streptomyces sp. [Hatanaka 2007]
- L-Met-4-nitroanilide + H2O -> L-Met + 4-nitroaniline (hydrolytic activity on 4-nitroanilides in decreasing order: L-Ala, L-Lys, L-Leu, L-Met, L-Gly); Brucella melitensis, Brucella melitensis 16M [Contreras-Rodriguez 2006]
- L-Met-4-nitroanilide + H2O -> L-Met + 4-nitroaniline (preferred substrate); Bombyx mori [Adang 2004]
- L-Met-7-amido-4-carbamoylmethylcoumarin + H2O -> L-Met + 7-amino-4-carbamoylmethylcoumarin; Neisseria meningitidis [Weglarz-Tomczak 2013]
- L-Met-7-amido-4-carbamoylmethylcoumarin + H2O -> L-Met + 7-amino-4-carbamoylmethylcoumarin (99% of the activity with L-Ala-7-amido-4-carbamoylmethylcoumarin); Rattus norvegicus, Rattus norvegicus Wistar [Shibata 2016]
- L-Met-7-amido-4-methylcoumarin + H2O -> 7-amino-4-methylcoumarin + L-Met (assay at pH 8.0, 37°C); Escherichia coli [Bhosale 2010]
- L-Met-7-amido-4-methylcoumarin + H2O -> L-Met + 7-amino-4-methylcoumarin; Mizuhopecten yessoensis, Trypanosoma congolense [Umetsu 2003, Pillay 2013]

Enzyme: EC 3.4.11.2: membrane alanyl aminopeptidase.

References:
[Lalu 1986] Lalu, K.; Lampelo, S.; Vanha-Perttula, T. Characterization of three aminopeptidases purified from maternal serum (1986), Biochim. Biophys. Acta, 873, 190-197.
[Gros 1985] Gros, C.; Giros, B.; Schwartz, J.C. Identification of aminopeptidase M as an enkephalin-inactivating enzyme in rat cerebral membranes (1985), Biochemistry, 24, 2179-2185.
[Midwinter R.G.; Pritchard 1994] Midwinter R.G.; Pritchard, G.G. Aminopeptidase N from Streptococcus salivarius subsp. thermophilus NCDO 573: purification and properties (1994), J. Appl. Bacteriol., 77, 288-295.
[Kozak 1982] Kozak, E.M.; Tate, S.S. Glutathione-degrading enzymes of microvillus membranes (1982), J. Biol. Chem., 257, 6322-6327.
[McClellan 1980] McClellan, J.B.; Garner, C.W. Purification and properties of human intestine alanine aminopeptidase (1980), Biochim. Biophys. Acta, 613, 160-167.
[Byun 2001] Byun, T; Tang, M.; Sloma, A.; Brown, K.M.; Marumoto, C.; Fujii, M.; Blinkovsky, A.M. Aminopeptidase from Sphingomonas capsulata (2001), J. Biol. Chem., 276, 17902-17907.
[Grembecka 2003] Grembecka, J.; Mucha, A.; Cierpicki, T.; Kafarski, P. The most potent organophosphorus inhibitors of leucine aminopeptidase. Structure-based design, chemistry, and activity (2003), J. Med. Chem., 46, 2641-2655.
[Acartuerk 2001] Acartuerk, F.; Parlatan, Z.I.; Saracoglu, O.F. Comparison of vaginal aminopeptidase enzymatic activities in various animals and in humans (2001), J. Pharm. Pharmacol., 53, 1499-1504.
[Bernkop-Schnurch 2001] Bernkop-Schnurch, A.; Zarti, H.; Walker, G.F. Thiolation of polycarbophil enhances its inhibition of intestinal brush border membrane bound aminopeptidase N (2001), J. Pharm. Sci., 90, 1907-1914.
[Barth 2005] Barth, A.; Siekel, P.; Sedlarova, E.; Valent, A.; Tokhtaeva, E. Study of immobilized and extracellular aminopeptidases of watermelon (2005), Acta Histochem., 107, 253-259.
[Taracha 2004] Taracha, E.; Habrat, B.; Lehner, M.; Wislowska, A.; Woronowicz, B.T.; Bogulas, M.; Charewicz, J.; Markuszewski, C.; Plaznik, A. Alanine aminopeptidase activity in urine: a new marker of chronic alcohol abuse? (2004), Alcohol. Clin. Exp. Res., 28, 729-735.
[Lendeckel 2004] Lendeckel, U.; Bukowska, A.; Laettig, J.H.; Brandt, W. Alanyl-aminopeptidases in human T cells. Structures and functions (2004), Aminopeptidases in Biology and Disease (Hooper, N. M. ; Lendechel, U. , eds. ), 2, 201-227.
[Thielitz 2004] Thielitz, A.; Bukowska, A.; Wolke, C.; Vetter, R.; Lendeckel, U.; Wrenger, S.; Hashimoto, Y.; Ansorge, S.; Gollnick, H.; Reinhold, D. Identification of extra- and intracellular alanyl aminopeptidases as new targets to modulate keratinocyte growth and differentiation (2004), Biochem. Biophys. Res. Commun., 321, 795-801.
[Saitoh 2006] Saitoh, Y.; Koizumi, K.; Minami, T.; Sekine, K.; Sakurai, H.; Saiki, I. A derivative of aminopeptidase inhibitor (BE15) has a dual inhibitory effect of invasion and motility on tumor and endothelial cells (2006), Biol. Pharm. Bull., 29, 709-712.
[Yamauchi 2001] Yamauchi, Y.; Ejiri, Y.; Tanaka, K. Purification of an aminopeptidase preferentially releasing N-terminal alanine from cucumber leaves and its identification as a plant aminopeptidase N (2001), Biosci. Biotechnol. Biochem., 65, 2802-2805.
[Migita 2006] Migita, K.; Nishimura, T. Purification and characterization of a Cl--activated aminopeptidase from bovine skeletal muscle (2006), Biosci. Biotechnol. Biochem., 70, 1110-1117.
[Fontijn 2006] Fontijn, D.; Duyndam, M.C.; van Berkel, M.P.; Yuana, Y.; Shapiro, L.H.; Pinedo, H.M.; Broxterman, H.J.; Boven, E. CD13/Aminopeptidase N overexpression by basic fibroblast growth factor mediates enhanced invasiveness of 1F6 human melanoma cells (2006), Br. J. Cancer, 94, 1627-1636.
[Shim 2004] Shim, J.S.; Lee, H.S.; Shin, J.; Kwon, H.J. Psammaplin A, a marine natural product, inhibits aminopeptidase N and suppresses angiogenesis in vitro (2004), Cancer Lett., 203, 163-169.
[Aozuka 2004] Aozuka, Y.; Koizumi, K.; Saitoh, Y.; Ueda, Y.; Sakurai, H.; Saiki, I. Anti-tumor angiogenesis effect of aminopeptidase inhibitor bestatin against B16-BL6 melanoma cells orthotopically implanted into syngeneic mice (2004), Cancer Lett., 216, 35-42.
[Umetsu 2003] Umetsu, H.; Arai, M.; Ota, T.; Kudo, R.; Sugiura, H.; Ishiyama, H.; Sasaki, K. Purification and properties of an aminopeptidase from the mid-gut gland of scallop (Patinopecten yessoensis) (2003), Comp. Biochem. Physiol. B, 136B, 935-942.
[Sihn 2006] Sihn, G.; Savary, K.; Michaud, A.; Fournie-Zaluski, M.C.; Roques, B.P.; Corvol, P.; Gasc, J.M. Aminopeptidase N during the ontogeny of the chick (2006), Differentiation, 74, 119-128.
[Caprioglio 2004] Caprioglio, D.R. Yeast aminopeptidases Ape2, Aap1' and Yin7 (2004), Handbook of Proteolytic Enzymes (Barrett, J. ; Rawlings, N. D. ; Woessner, J. F. , eds), 1, 316-318.
[Turner 2004] Turner, A.J. Membrane alanyl aminopeptidase (2004), Handbook of Proteolytic Enzymes (Barrett, J. ; Rawlings, N. D. ; Woessner, J. F. , eds. ), 1, 289-294.
[Adang 2004] Adang, M.J. Insect aminopeptidase N (2004), Handbook of Proteolytic Enzymes (Barrett, J. ; Rawlings, N. D. ; Woessner, J. F. , eds. ), 1, 296-299.
[Butler 2004] Butler, M.J. Aminopeptidase N (Streptomyces lividans) (2004), Handbook of Proteolytic Enzymes (Barrett, J. ; Rawlings, N. D. ; Woessner, J. F. , eds. ), 1, 322-323.
[Gabrilovac 2004] Gabrilovac, J.; Cupic, B.; Breljak, D.; Zekusic, M.; Boranic, M. Expression of CD13/aminopeptidase N and CD10/neutral endopeptidase on cultured human keratinocytes (2004), Immunol. Lett., 91, 39-47.
[Chang 2005] Chang, Y.W.; Chen, S.C.; Cheng, E.C.; Ko, Y.P.; Lin, Y.C.; Kao, Y.R.; Tsay, Y.G.; Yang, P.C.; Wu, C.W.; Roffler, S.R. CD13 (aminopeptidase N) can associate with tumor-associated antigen L6 and enhance the motility of human lung cancer cells (2005), Int. J. Cancer, 116, 243-252.
[Kehlen 2004] Kehlen, A.; Geisler, M.; Olsen, J.; Sablotzki, A.; Langner, J.; Riemann, D. IL-10 and TGF-beta differ in their regulation of aminopeptidase N/CD13 expression in monocytes (2004), Int. J. Mol. Med., 13, 877-882.
[Shitomi 2006] Shitomi, Y.; Hayakawa, T.; Hossain, D.M.; Higuchi, M.; Miyamoto, K.; Nakanishi, K.; Sato, R.; Hori, H. A novel 96-kDa aminopeptidase localized on epithelial cell membranes of Bombyx mori midgut, which binds to Cry1Ac toxin of Bacillus thuringiensis (2006), J. Biochem., 139, 223-233.
[Alfalah 2006] Alfalah, M.; Krahn, M.P.; Wetzel, G.; von Horsten, S.; Wolke, C.; Hooper, N.; Kalinski, T.; Krueger, S.; Naim, H.Y.; Lendeckel, U. A mutation in aminopeptidase N (CD13) isolated from a patient suffering from leukemia leads to an arrest in the endoplasmic reticulum (2006), J. Biol. Chem., 281, 11894-11900.
[Cowburn 2006] Cowburn, A.S.; Sobolewski, A.; Reed, B.J.; Deighton, J.; Murray, J.; Cadwallader, K.A.; Bradley, J.R.; Chilvers, E.R. Aminopeptidase N (CD13) regulates tumor necrosis factor-alpha-induced apoptosis in human neutrophils (2006), J. Biol. Chem., 281, 12458-12467.
[Agirregoitia 2005] Agirregoitia, N.; Laiz-Carrion, R.; Varona, A.; Rio, M.P.; Mancera, J.M.; Irazusta, J. Distribution of peptidase activity in teleost and rat tissues (2005), J. Comp. Physiol. B, 175, 433-444.
[Jamadar 2003] Jamadar, V.K.; Jamdar, S.N.; Dandekar, S.P.; Harikumar, P. Purification and characterization of aminopeptidase from chicken intestine (2003), J. Food Sci., 68, 438-443.
[Mina-Osorio 2006a] Mina-Osorio, P.; Shapiro, L.H.; Ortega, E. CD13 in cell adhesion: aminopeptidase N (CD13) mediates homotypic aggregation of monocytic cells (2006), J. Leukocyte Biol., 79, 719-730.
[Fetterer 2005] Fetterer, R.H.; Miska, K.B.; Barfield, R.C. Partial purification and characterization of an aminopeptidase from Eimeria tenella (2005), J. Parasitol., 91, 1280-1286.
[Kunii 2005] Kunii, R.; Nemoto, E.; Kanaya, S.; Tsubahara, T.; Shimauchi, H. Expression of CD13/aminopeptidase N on human gingival fibroblasts and up-regulation upon stimulation with interleukin-4 and interleukin-13 (2005), J. Periodontal Res., 40, 138-146.
[Masler 2004] Masler, E.P. Comparison of alanine aminopeptidase activities in Heterodera glycines and Caenorhabditis elegans (2004), Nematology, 6, 223-229.
[Gasparello-Clemente 2003] Gasparello-Clemente, E.; Casis, L.; Varona, A.; Gil, J.; Irazusta, J.; Silveira, P.F. Aminopeptidases in visceral organs during alterations in body fluid volume and osmolality (2003), Peptides, 24, 1367-1372.
[Krstanovic 2006] Krstanovic, M.; Brgles, M.; Halassy, B.; Frkanec, R.; Vrdoljak, A.; Branovic, K.; Tomasic, J.; Benedetti, F. Purification and characterization of L,(L/D)-aminopeptidase from guinea pig serum (2006), Prep. Biochem. Biotechnol., 36, 175-195.
[Golich 2006] Golich, F.C.; Han, M.; Crowder, M.W. Over-expression, purification, and characterization of aminopeptidase N from Escherichia coli (2006), Protein Expr. Purif., 47, 634-639.
[Kasman 2005] Kasman, L.M. CD13/aminopeptidase N and murine cytomegalovirus infection (2005), Virology, 334, 1-9.
[Albrecht 2006] Albrecht, S.; Defoin, A.; Salomon, E.; Tarnus, C.; Wetterholm, A.; Haeggstroem, J.Z. Synthesis and structure activity relationships of novel non-peptidic metallo-aminopeptidase inhibitors (2006), Bioorg. Med. Chem., 14, 7241-7257.
[Hatanaka 2007] Hatanaka, T.; Arima, J.; Uraji, M.; Uesugi, Y.; Iwabuchi, M. Characterization, cloning, sequencing, and expression of an aminopeptidase N from Streptomyces sp. TH-4 (2007), Appl. Microbiol. Biotechnol., 74, 347-356.
[Li 2007] Li, Q.; Fang, H.; Xu, W. Novel 3-galloylamido-N-substituted-2,6-piperidinedione-N-acetamide peptidomimetics as metalloproteinase inhibitors (2007), Bioorg. Med. Chem. Lett., 17, 2935-2938.
[Budatha 2007] Budatha, M.; Meur, G.; Kirti, P.B.; Dutta Gupta, A. Characterization of Bacillus thuringiensis Cry toxin binding novel GPI anchored aminopeptidase from fat body of the moth Spodoptera litura (2007), Biotechnol. Lett., 29, 1651-1657.
[Tsukamoto 2008] Tsukamoto, H.; Shibata, K.; Kajiyama, H.; Terauchi, M.; Nawa, A.; Kikkawa, F. Aminopeptidase N (APN)/CD13 inhibitor, Ubenimex, enhances radiation sensitivity in human cervical cancer (2008), BMC Cancer, 8, 74.
[Demaegdt 2006] Demaegdt, H.; Lenaerts, P.J.; Swales, J.; De Backer, J.P.; Laeremans, H.; Le, M.T.; Kersemans, K.; Vogel, L.K.; Michotte, Y.; Vanderheyden, P.; Vauquelin, G. Angiotensin AT4 receptor ligand interaction with cystinyl aminopeptidase and aminopeptidase N: [125I]angiotensin IV only binds to the cystinyl aminopeptidase apo-enzyme (2006), Eur. J. Pharmacol., 546, 19-27.
[Contreras-Rodriguez 2006] Contreras-Rodriguez, A.; Seleem, M.N.; Schurig, G.G.; Sriranganathan, N.; Boyle, S.M.; Lopez-Merino, A. Cloning, expression and characterization of immunogenic aminopeptidase N from Brucella melitensis (2006), FEMS Immunol. Med. Microbiol., 48, 252-256.
[Vanderheyden 2006] Vanderheyden, P.M.; Demaegdt, H.; Swales, J.; Lenaerts, P.J.; De Backer, J.P.; Vogel, L.K.; Vauquelin, G. Synergistic inhibition of the enzymatic activity of aminopeptidase N by divalent metal ion chelators (2006), Fundam. Clin. Pharmacol., 20, 613-619.
[Gera 2006] Gera, L.; Fortin, J.; Adam, A.; Stewart, J.M.; Marceau, F. Discovery of a dual-function peptide that combines aminopeptidase N inhibition and kinin B1 receptor antagonism (2006), J. Pharmacol. Exp. Ther., 317, 300-308.
[Wulfaenger 2008] Wulfaenger, J.; Niedling, S.; Riemann, D.; Seliger, B. Aminopeptidase N (APN)/CD13-dependent CXCR4 downregulation is associated with diminished cell migration, proliferation and invasion (2008), Mol. Membr. Biol., 25, 72-82.
[Kaur 2007] Kaur, R.; Agrawal, N.; Bhatnagar, R. Purification and characterization of aminopeptidase N from Spodoptera litura expressed in Sf21 insect cells (2007), Protein Expr. Purif., 54, 267-274.
[Uehara 2009] Uehara, N.; Fujita, M.; Shimizu, T. Colorimetric assay of aminopeptidase N activity based on inhibition of the disassembly of gold nano-composites conjugated with a thermo-responsive copolymer (2009), Anal. Sci., 25, 267-273.
[Li 2008] Li, S.H.; Li, G.; Huang, H.M.; Xiong, F.; Liu, C.M.; Tu, G.G. The synthesis and preliminary activity assay in vitro of peptide-like derivatives as APN inhibitors (2008), Arch. Pharm. Res., 31, 1231-1239.
[Shim 2008] Shim, J.S.; Park, H.M.; Lee, J.; Kwon, H.J. Global and focused transcriptional profiling of small molecule aminopeptidase N inhibitor reveals its mechanism of angiogenesis inhibition (2008), Biochem. Biophys. Res. Commun., 371, 99-103.
[Zhang 2008a] Zhang, R.; Hua, G.; Andacht, T.M.; Adang, M.J. A 106-kDa aminopeptidase is a putative receptor for Bacillus thuringiensis Cry11Ba toxin in the mosquito Anopheles gambiae (2008), Biochemistry, 47, 11263-11272.
[Addlagatta 2008] Addlagatta, A.; Gay, L.; Matthews, B.W. Structural basis for the unusual specificity of Escherichia coli aminopeptidase N (2008), Biochemistry, 47, 5303-5311.
[Grzywa 2008] Grzywa, R.; Oleksyszyn, J. First synthesis of alpha-aminoalkyl-(N-substituted)thiocarbamoyl-phosphinates: inhibitors of aminopeptidase N (APN/CD13) with the new zinc-binding group (2008), Bioorg. Med. Chem. Lett., 18, 3734-3736.
[Wang 2008] Wang, Q.; Chen, M.; Zhu, H.; Zhang, J.; Fang, H.; Wang, B.; Xu, W. Design, synthesis, and QSAR studies of novel lysine derives as amino-peptidase N/CD13 inhibitors (2008), Bioorg. Med. Chem., 16, 5473-5481.
[Tu 2008] Tu, G.; Li, S.; Huang, H.; Li, G.; Xiong, F.; Mai, X.; Zhu, H.; Kuang, B.; Xu, W.F. Novel aminopeptidase N inhibitors derived from 1,3,4-thiadiazole scaffold (2008), Bioorg. Med. Chem., 16, 6663-6668.
[Shang 2008b] Shang, L.; Wang, Q.; Fang, H.; Mu, J.; Wang, X.; Yuan, Y.; Wang, B.; Xu, W. Novel 3-phenylpropane-1,2-diamine derivates as inhibitors of aminopeptidase N (APN) (2008), Bioorg. Med. Chem., 16, 9984-9990.
[Shang 2009] Shang, L.; Fang, H.; Zhu, H.; Wang, X.; Wang, Q.; Mu, J.; Wang, B.; Kishioka, S.; Xu, W. Design, synthesis and SAR studies of tripeptide analogs with the scaffold 3-phenylpropane-1,2-diamine as aminopeptidase N/CD13 inhibitors (2009), Bioorg. Med. Chem., 17, 2775-2784.
[Li 2009a] Li, X.; Wang, J.; Li, J.; Wu, J.; Li, Y.; Zhu, H.; Fan, R.; Xu, W. Novel aminopeptidase N inhibitors derived from antineoplaston AS2-5 (Part I) (2009), Bioorg. Med. Chem., 17, 3053-3060.
[Li 2009b] Li, X.; Wang, Y.; Wu, J.; Li, Y.; Wang, Q.; Xu, W. Novel aminopeptidase N inhibitors derived from antineoplaston AS2-5 (Part II) (2009), Bioorg. Med. Chem., 17, 3061-3071.
[Mawrin 2009] Mawrin, C.; Wolke, C.; Haase, D.; Krueger, S.; Firsching, R.; Keilhoff, G.; Paulus, W.; Gutmann, D.H.; Lal, A.; Lendeckel, U. Reduced activity of CD13/aminopeptidase N (APN) in aggressive meningiomas is associated with increased levels of SPARC (2009), Brain Pathol., 20, 200-210.
[Timofeeva 2008] Timofeeva, N.M.; Egorova, V.V.; Nikitina, A.A.; Dmitrieva, J.V. Delayed effects of the terms of separation of rat pups from lactating females and low-protein diet on enzyme activity in digestive and non-digestive organs (2008), Bull. Exp. Biol. Med., 145, 676-679.
[Morikawa 2009] Morikawa, T.; Xie, H.; Wang, T.; Matsuda, H.; Yoshikawa, M. Acylated flavonol bisdesmosides, sinocrassosides A3-A7 and B3, with aminopeptidase N inhibitory activity from Sinocrassula indica (2009), Chem. Biodivers., 6, 411-420.
[Morikawa 2008a] Morikawa, T.; Xie, H.; Wang, T.; Matsuda, H.; Yoshikawa, M. Bioactive constituents from Chinese natural medicines. XXXII. aminopeptidase N and aldose reductase inhibitors from Sinocrassula indica: structures of sinocrassosides B4, B5, C1, and D1-D3 (2008), Chem. Pharm. Bull., 56, 1438-1444.
[Morikawa 2008b] Morikawa, T.; Funakoshi, K.; Ninomiya, K.; Yasuda, D.; Miyagawa, K.; Matsuda, H.; Yoshikawa, M. Medicinal foodstuffs. XXXIV. Structures of new prenylchalcones and prenylflavanones with TNF-alpha and aminopeptidase N inhibitory activities from Boesenbergia rotunda (2008), Chem. Pharm. Bull., 56, 956-962.
[Holdt 2008] Holdt, B.; Peters, E.; Nagel, H.R.; Steiner, M. An automated assay of urinary alanine aminopeptidase activity (2008), Clin. Chem. Lab. Med., 46, 537-540.
[Kawai 2009] Kawai, M.; Araragi, K.; Shimizu, Y.; Hara, Y. Identification of placental leucine aminopeptidase and triton-slowed aminopeptidase N in serum of pregnant women (2009), Clin. Chim. Acta, 400, 37-41.
[Stankovic 2008] Stankovic, M.; Vlahovic, P.; Avramovic, V.; Todorovic, M. Distribution of dipeptidyl peptidase IV in patients with chronic tonsillitis (2008), Clin. Vaccine Immunol., 15, 794-798.
[Zhang 2008b] Zhang, X.; Xu, W. Aminopeptidase N (APN/CD13) as a target for anti-cancer agent design (2008), Curr. Med. Chem., 15, 2850-2865.
[Valaitis 2008] Valaitis, A.P. Bacillus thuringiensis pore-forming toxins trigger massive shedding of GPI-anchored aminopeptidase N from gypsy moth midgut epithelial cells (2008), Insect Biochem. Mol. Biol., 38, 611-618.
[Gabrilovac 2008] Gabrilovac, J.; Breljak, D.; Cupic, B. Regulation of aminopeptidase N (EC 3.4.11.2; APN; CD13) on the HL-60 cell line by TGF-beta1 (2008), Int. Immunopharmacol., 8, 613-623.
[Cai 2008] Cai, J.; Kehoe, O.; Smith, G.M.; Hykin, P.; Boulton, M.E. The angiopoietin/Tie-2 system regulates pericyte survival and recruitment in diabetic retinopathy (2008), Invest. Ophthalmol. Vis. Sci., 49, 2163-2171.
[Takano 2008] Takano, T.; Katada, Y.; Moritoh, S.; Ogasawara, M.; Satoh, K.; Satoh, R.; Tanabe, M.; Hohdatsu, T. Analysis of the mechanism of antibody-dependent enhancement of feline infectious peritonitis virus infection: aminopeptidase N is not important and a process of acidification of the endosome is necessary (2008), J. Gen. Virol., 89, 1025-1029.
[Lukaszuk 2008] Lukaszuk, A.; Demaegdt, H.; Szemenyei, E.; Toth, G.; Tymecka, D.; Misicka, A.; Karoyan, P.; Vanderheyden, P.; Vauquelin, G.; Tourwe, D. Beta-homo-amino acid scan of angiotensin IV (2008), J. Med. Chem., 51, 2291-2296.
[Kuehlmann 2009] Kuehlmann, U.C.; Chwieralski, C.E.; van den Brule, S.; Roecken, C.; Reinhold, D.; Welte, T.; Buehling, F. Modulation of cytokine production and silica-induced lung fibrosis by inhibitors of aminopeptidase N and of dipeptidyl peptidase-IV-related proteases (2009), Life Sci., 84, 1-11.
[Li 2009c] Li, S.H.; Li, G.; Huang, H.M.; Xiong, F.; Mai, X.; Kuang, B.H.; Liu, C.M.; Tu, G.G. Synthesis of 1,3,4-thiadiazole derivatives as aminopeptidase N inhibitors (2009), Pharmazie, 64, 67-70.
[Teranishi 2008] Teranishi, J.; Ishiguro, H.; Hoshino, K.; Noguchi, K.; Kubota, Y.; Uemura, H. Evaluation of role of angiotensin III and aminopeptidases in prostate cancer cells (2008), Prostate, 68, 1666-1673.
[Mina-Osorio 2008] Mina-Osorio, P. The moonlighting enzyme CD13: old and new functions to target (2008), Trends Mol. Med., 14, 361-371.
[Bhosale 2010] Bhosale, M.; Pande, S.; Kumar, A.; Kairamkonda, S.; Nandi, D. Characterization of two M17 family members in Escherichia coli, Peptidase A and Peptidase B (2010), Biochem. Biophys. Res. Commun., 395, 76-81.
[Grzywa 2010a] Grzywa, R.; Oleksyszyn, J.; Salvesen, G.S.; Drag, M. Identification of very potent inhibitor of human aminopeptidase N (CD13) (2010), Bioorg. Med. Chem. Lett., 20, 2497-2499.
[Yang 2009] Yang, K.; Wang, Q.; Su, L.; Fang, H.; Wang, X.; Gong, J.; Wang, B.; Xu, W. Design and synthesis of novel chloramphenicol amine derivatives as potent aminopeptidase N (APN/CD13) inhibitors (2009), Bioorg. Med. Chem., 17, 3810-3817.
[Liu 2009a] Liu, Y.; Shang, L.; Fang, H.; Zhu, H.; Mu, J.; Wang, Q.; Wang, X.; Yuan, Y.; Xu, W. Design, synthesis, and preliminary studies of the activity of novel derivatives of N-cinnamoyl-L-aspartic acid as inhibitors of aminopeptidase N/CD13 (2009), Bioorg. Med. Chem., 17, 7398-7404.
[Grzywa 2010b] Grzywa, R.; Sokol, A.M.; Sienczyk, M.; Radziszewicz, M.; Kosciolek, B.; Carty, M.P.; Oleksyszyn, J. New aromatic monoesters of alpha-aminoaralkylphosphonic acids as inhibitors of aminopeptidase N/CD13 (2010), Bioorg. Med. Chem., 18, 2930-2936.
[Inagaki 2010] Inagaki, Y.; Tang, W.; Zhang, L.; Du, G.; Xu, W.; Kokudo, N. Novel aminopeptidase N (APN/CD13) inhibitor 24F can suppress invasion of hepatocellular carcinoma cells as well as angiogenesis (2010), Biosci. Trends, 4, 56-60.
[Hausheer 2011] Hausheer, F.H.; Parker, A.R.; Petluru, P.N.; Jair, K.W.; Chen, S.; Huang, Q.; Chen, X.; Ayala, P.Y.; Shanmugarajah, D.; Kochat, H. Mechanistic study of BNP7787-mediated cisplatin nephroprotection: modulation of human aminopeptidase N (2011), Cancer Chemother. Pharmacol., 67, 381-391.
[Cui 2010] Cui, S.X.; Qu, X.J.; Gao, Z.H.; Zhang, Y.S.; Zhang, X.F.; Zhao, C.R.; Xu, W.F.; Li, Q.B.; Han, J.X. Targeting aminopeptidase N (APN/CD13) with cyclic-imide peptidomimetics derivative CIP-13F inhibits the growth of human ovarian carcinoma cells (2010), Cancer Lett., 292, 153-162.
[Li 2010] Li, Q.; Fang, H.; Wang, X.; Xu, W. Novel cyclic-imide peptidomimetics as aminopeptidase N inhibitors. Structure-based design, chemistry and activity evaluation. II (2010), Eur. J. Med. Chem., 45, 1618-1626.
[Chen 2009] Chen, J.; Aimanova, K.G.; Pan, S.; Gill, S.S. Identification and characterization of Aedes aegypti aminopeptidase N as a putative receptor of Bacillus thuringiensis Cry11A toxin (2009), Insect Biochem. Mol. Biol., 39, 688-696.
[Nam 2010] Nam, E.; Lee, C. Contribution of the porcine aminopeptidase N (CD13) receptor density to porcine epidemic diarrhea virus infection (2010), Vet. Microbiol., 144, 41-50.
[Weglarz-Tomczak 2013] Weglarz-Tomczak, E.; Poreba, M.; Byzia, A.; Berlicki, L.; Nocek, B.; Mulligan, R.; Joachimiak, A.; Drag, M.; Mucha, A. An integrated approach to the ligand binding specificity of Neisseria meningitidis M1 alanine aminopeptidase by fluorogenic substrate profiling, inhibitory studies and molecular modeling (2013), Biochimie, 95, 419-428.
[Pillay 2013] Pillay, D.; Boulange, A.F.; Coustou, V.; Baltz, T.; Coetzer, T.H. Recombinant expression and biochemical characterisation of two alanyl aminopeptidases of Trypanosoma congolense (2013), Exp. Parasitol., 135, 675-684.
[Shibata 2016] Shibata, M.; Koike, M.; Kusumi, S.; Sato, N.; Uchiyama, Y. A specific tripeptidyl substrate for tripeptidyl peptidase activity is effectively hydrolyzed by alanyl aminopeptidase/aminopeptidase N/CD13 in the rat kidney (2016), Arch. Histol. Cytol., 76, 1-8 .
[Bizon 2017] Bizon, A.; Milnerowicz, H. The effect of passive and active exposure to tobacco smoke on lipid profile parameters and the activity of certain membrane enzymes in the blood of women in the first trimester of pregnancy (2017), Environ. Toxicol. Pharmacol., 53, 74-80 .
[Quesada 2017] Quesada, A.; Segarra, A.B.; Montoro-Molina, S.; de Gracia, M.D.; Osuna, A.; O'Valle, F.; Gomez-Guzman, M.; Vargas, F.; Wangensteen, R. Glutamyl aminopeptidase in microvesicular and exosomal fractions of urine is related with renal dysfunction in cisplatin-treated rats (2017), PLoS ONE, 12, e0175462 .